inositol diphosphates biosynthesis

Source: MetaCyc pathway diagram

Processes:
1. ATP + D-myo-inositol 1,3,4,5,6-pentakisphosphate => ADP + H+ + Ins(1,2,3,4,5,6)P6
   catalysed by: inositol-1,3,4,5,6-pentakisphosphate 2-kinase; Ins(1,4,5,6)P4 2-kinase / Ins(1,3,4,5,6)P5 2-kinase (inhibited by potassium chloride, Ca2+); YDR315C; polyphosphate 2-kinase
2. H+ + ATP + Ins(1,2,3,4,5,6)P6 => ADP + H+ + 1D-myo-inositol 1-diphosphate 2,3,4,5,6-pentakisphosphate
   catalysed by: inositol hexakisphosphate/diphosphoinositol-pentakisphosphate kinase 2; inositol hexakisphosphate and diphosphoinositol-pentakisphosphate kinase 1
3. ATP + 1D-myo-inositol 1-diphosphate 2,3,4,5,6-pentakisphosphate => 1D-myo-inositol 1,5-bis(diphosphate) 2,3,4,6-tetrakisphosphate + ADP
   catalysed by: inositol hexakisphosphate kinase 3; inositol hexakisphosphate kinase 2 [nuclear lumen]; inositol hexakisphosphate kinase 1
4. H+ + Ins(1,2,3,4,5,6)P6 + ATP => ADP + 1D-myo-inositol 3-diphosphate 1,2,4,5,6-pentakisphosphate
   catalysed by: inositol hexakisphosphate/diphosphoinositol-pentakisphosphate kinase 2; inositol hexakisphosphate and diphosphoinositol-pentakisphosphate kinase 1
5. 1D-myo-inositol 3-diphosphate 1,2,4,5,6-pentakisphosphate + ATP => H+ + ADP + 3,5-bisdiphosphoinositol-1D-myo-inositol 2,3,4,6-tetrakisphosphate
   catalysed by: inositol hexakisphosphate kinase 1; inositol hexakisphosphate kinase 3; inositol hexakisphosphate kinase 2 [nuclear lumen]
6. Ins(1,2,3,4,5,6)P6 + ATP + H+ => ADP + 1D-myoinositol 5-diphosphate 1,2,3,4,6-pentakisphosphate + H+
   catalysed by: inositol hexakisphosphate kinase 1; inositol hexakisphosphate kinase 2 [nuclear lumen]; inositol hexakisphosphate kinase 3
7. ATP + 1D-myoinositol 5-diphosphate 1,2,3,4,6-pentakisphosphate => 3,5-bisdiphosphoinositol-1D-myo-inositol 2,3,4,6-tetrakisphosphate + ADP
   catalysed by: inositol hexakisphosphate/diphosphoinositol-pentakisphosphate kinase 2; inositol hexakisphosphate and diphosphoinositol-pentakisphosphate kinase 1
8. ATP + 1D-myoinositol 5-diphosphate 1,2,3,4,6-pentakisphosphate => ADP + 1D-myo-inositol 1,5-bis(diphosphate) 2,3,4,6-tetrakisphosphate
   catalysed by: inositol hexakisphosphate/diphosphoinositol-pentakisphosphate kinase 2; inositol hexakisphosphate and diphosphoinositol-pentakisphosphate kinase 1
9. ATP + D-myo-inositol 1,3,4,5,6-pentakisphosphate => ADP + a diphospho-1D-myo-inositol tetrakisphosphate
   catalysed by: inositol 1,3,4,6-tetrakisphosphate 5-kinase [nuclear lumen]

Identifier: PWY-6369
